RHEA:78871: a very-long-chain (3R)-3-hydroxyacyl-CoA + NAD(+) = a very-long-chain 3-oxoacyl-CoA + NADH + H(+)

Left side:
- a very-long-chain (3R)-3-hydroxyacyl-CoA [very long-chain (R)-3-hydroxyacyl-CoA(4−)]: CHEBI:85440; formula C24H35N7O18P3SR, charge -4; SMILES *[C@@H](O)CC(=O)SCCNC(=O)CCNC(=O)[C@H](O)C(C)(C)COP(=O)([O-])OP(=O)([O-])OC[C@H]1O[C@@H](n2cnc3c(N)ncnc32)[C@H](O)[C@@H]1OP(=O)([O-])[O-]
- NAD(+) [NAD(1−)]: CHEBI:57540; formula C21H26N7O14P2, charge -1; SMILES NC(=O)c1ccc[n+]([C@@H]2O[C@H](COP(=O)([O-])OP(=O)([O-])OC[C@H]3O[C@@H](n4cnc5c(N)ncnc54)[C@H](O)[C@@H]3O)[C@@H](O)[C@H]2O)c1
Right side:
- a very-long-chain 3-oxoacyl-CoA [very long-chain 3-oxoacyl-CoA(4−)]: CHEBI:90725; formula C24H33N7O18P3SR, charge -4; SMILES *C(=O)CC(=O)SCCNC(=O)CCNC(=O)[C@H](O)C(C)(C)COP(=O)([O-])OP(=O)([O-])OC[C@H]1O[C@@H](n2cnc3c(N)ncnc32)[C@H](O)[C@@H]1OP(=O)([O-])[O-]
- NADH [NADH(2−)]: CHEBI:57945; formula C21H27N7O14P2, charge -2; SMILES NC(=O)C1=CN([C@@H]2O[C@H](COP(=O)([O-])OP(=O)([O-])OC[C@H]3O[C@@H](n4cnc5c(N)ncnc54)[C@H](O)[C@@H]3O)[C@@H](O)[C@H]2O)C=CC1
- H(+) [hydron]: CHEBI:15378; formula H, charge 1; SMILES [H+]
Reaction SMILES (left to right): *[C@@H](O)CC(=O)SCCNC(=O)CCNC(=O)[C@H](O)C(C)(C)COP(=O)([O-])OP(=O)([O-])OC[C@H]1O[C@@H](N2C=NC3=C2N=CN=C3N)[C@H](O)[C@@H]1OP(=O)([O-])[O-].NC(=O)C1=CC=C[N+]([C@@H]2O[C@H](COP(=O)([O-])OP(=O)([O-])OC[C@H]3O[C@@H](N4C=NC5=C4N=CN=C5N)[C@H](O)[C@@H]3O)[C@@H](O)[C@H]2O)=C1>>*C(=O)CC(=O)SCCNC(=O)CCNC(=O)[C@H](O)C(C)(C)COP(=O)([O-])OP(=O)([O-])OC[C@H]1O[C@@H](N2C=NC3=C2N=CN=C3N)[C@H](O)[C@@H]1OP(=O)([O-])[O-].NC(=O)C1=CN([C@@H]2O[C@H](COP(=O)([O-])OP(=O)([O-])OC[C@H]3O[C@@H](N4C=NC5=C4N=CN=C5N)[C@H](O)[C@@H]3O)[C@@H](O)[C@H]2O)C=CC1.[H+]
Status: approved, chemically balanced.
Gene Ontology function: GO:0106386 (3R)-3-hydroxyacyl-CoA dehydrogenase (NAD+) activity
Comment: Parent reaction
Specific form of: a (3R)-3-hydroxyacyl-CoA + NAD(+) = a 3-oxoacyl-CoA + NADH + H(+) (RHEA:32711)
General form of 8 reaction(s):
- (3R)-hydroxytetracosanoyl-CoA + NAD(+) = 3-oxotetracosanoyl-CoA + NADH + H(+) (RHEA:78563)
- 3-oxohexacosanoyl-CoA + NADH + H(+) = (3R)-hydroxyhexacosanoyl-CoA + NAD(+) (RHEA:78635)
- (3R)-hydroxy-(6Z,9Z,12Z,15Z,18Z,21Z)-tetracosahexaenoyl-CoA + NAD(+) = 3-oxo-(6Z,9Z,12Z,15Z,18Z,21Z)-tetracosahexaenoyl-CoA + NADH + H(+) (RHEA:79191)
- (3R)-hydroxy-(17Z)-hexacosenoyl-CoA + NAD(+) = 3-oxo-(17Z)-hexacosenoyl-CoA + NADH + H(+) (RHEA:83123)
- (3R)-hydroxy-(6Z,9Z,12Z,15Z,18Z)-tetracosapentaenoyl-CoA + NAD(+) = 3-oxo-(6Z,9Z,12Z,15Z,18Z)-tetracosapentaenoyl-CoA + NADH + H(+) (RHEA:84383)
- (3R)-hydroxytriacontanoyl-CoA + NAD(+) = 3-oxo-triacontanoyl-CoA + NADH + H(+) (RHEA:85335)
- (3R)-hydroxyoctacosanoyl-CoA + NAD(+) = 3-oxooctacosanyol-CoA + NADH + H(+) (RHEA:85339)
- (3R)-hydroxy-(15Z)-tetracosenoyl-CoA + NAD(+) = 3-oxo-(15Z)-tetracosenoyl-CoA + NADH + H(+) (RHEA:86175)

Enzymes curated in Swiss-Prot (3 proteins, 3 organisms):
- Homo sapiens (Human): HSD17B4, Peroxisomal multifunctional enzyme type 2 (P51659; physiological direction left-to-right; curator inference; PMID:11734571, PMID:9482850)
- Mus musculus (Mouse): Hsd17b4, Peroxisomal multifunctional enzyme type 2 (P51660; physiological direction left-to-right; by similarity)
- Rattus norvegicus (Rat): Hsd17b4, Peroxisomal multifunctional enzyme type 2 (P97852; physiological direction left-to-right; by similarity)
